MNXR111975: R08430

Reaction: ecgonine methyl ester (MNXM1104153) + benzoyl-CoA (MNXM1363941) = cocaine (MNXM1104184) + CoA (MNXM727276)
Mass and charge balanced.
EC numbers: 2.3.1.-

The same reaction in each source database:
- KEGG R08430: Ecgonine methyl ester + Benzoyl-CoA <=> Cocaine + CoA
- MetaCyc RXN-9201: ecgonine methyl ester + benzoyl-CoA => cocaine + coenzyme A
- Rhea 81559: ecgonine methyl ester + benzoyl-CoA = cocaine + CoA
- ModelSEED rxn15736 (R08430): Benzoyl-CoA + Methyl ecgonine = CoA + Cocaine
